ARID3A: pathway-derived functional interactions
Reactome functional interaction network. Organism: Homo sapiens.

ARID3A is acted on by [expression control] ZBTB7A.